ADGRE5: pathway-derived functional interactions
Reactome functional interaction network. Organism: Homo sapiens.

- ADGRE5 is acted on by [expression control] TFAP2C.
- ADGRE5 is functionally linked, without direction, to [same complex, shared input] CD55.